calcitonin gene-related peptide (8-37)
organism not stated, Comparative Toxicogenomics Database, MeSH C058636

Interactions in context:
- calcitonin gene-related peptide (8-37) inhibits the reaction [ADM protein inhibits the reaction [Lipopolysaccharides results in increased expression of NOS2 protein]] (PMID 21803157)
- calcitonin gene-related peptide (8-37) inhibits the reaction [ADM protein inhibits the reaction [Lipopolysaccharides results in increased secretion of IL6 protein]] (PMID 21803157)
- calcitonin gene-related peptide (8-37) inhibits the reaction [ADM protein inhibits the reaction [Lipopolysaccharides results in increased secretion of TNF protein]] (PMID 21803157)
- calcitonin gene-related peptide (8-37) binds to and results in decreased activity of CALCA protein (PMID 8048007)
